Vigna angularis seed
KEGG drug D09452
Also called: Phaseoli semen

## Properties
* Source: Vigna angularis
* Component: Phytosterol

## Efficacy
* Antidote, Diuretic

## Classification
* Risk category of Japanese OTC drugs > Third-class OTC drugs > Crude drugs > Azuki bean
* Crude drugs > Dicot plants: rosids > Fabaceae (pea family)

## Comment
* Fabaceae (pea family) Vigna angularis mature seed (dried)

## Cross-references
* PubChem: 96026132
